L-tryptophan degradation via kynurenine pathway in Erythrobacter litoralis (strain HTCC2594)

Class: Amino-acid degradation

Sub-pathway: L-kynurenine from L-tryptophan
Step 1 of 2: Tryptophan 2,3-dioxygenase, gene kynA (ELI_14140), UniProt Q2N5X1, EC 1.13.11.11
  L-tryptophan + O2 = N-formyl-L-kynurenine [RHEA:24536]
  Cofactors: heme
  Function: Heme-dependent dioxygenase that catalyzes the oxidative cleavage of the L-tryptophan (L-Trp) pyrrole ring and converts L-tryptophan to N-formyl-L-kynurenine. Catalyzes the oxidative cleavage of the indole moiety.
  Evidence for the pathway: by sequence model
Step 2 of 2: Kynurenine formamidase, gene kynB (ELI_14145), UniProt Q2N5X0, EC 3.5.1.9
  N-formyl-L-kynurenine + H2O = L-kynurenine + formate + H(+) [RHEA:13009]
  Cofactors: Zn(2+)
  Evidence for the pathway: by sequence model
